C8y-C8y:N2b+*-*+O1a:C8x+C8x-C8x+C8x
KEGG reaction class RC01314 (atom-type changes at the reaction centre, the different atoms and the matched atoms)

[Substrate-product pairs]
* 4-Nitrocatechol / Benzene-1,2,4-triol

[Reactions]
* 4-Nitrocatechol + Oxygen + 3 H+ <=> Benzene-1,2,4-triol + Nitrite + H2O (R05265)

[Pathways]
* Aminobenzoate degradation (rn00627)
* Microbial metabolism in diverse environments (rn01120)
